Organism: Mus musculus
Source: TRRUST v2
Content: regulatory links found by sentence-based text mining and checked by hand

Repressed targets (1):
- Ece1 (endothelin converting enzyme 1): PMID 19752322

Transcription factor: Khdrbs1 (KH domain containing, RNA binding, signal transduction associated 1)
